Candidate Homo sapiens genes, from OCR of the figure and alias matching: EIF4E, PDCD4, EIF4B, EEF2K, EEF2, LARP1

Caption: The main downstream signaling pathways of mTORC1. Arrows indicate facilitation and activation, and blocks indicate inhibition.
Paper: The Translational Regulation in mTOR Pathway. Miaomiao Yang, et al. Biomolecules. 2022 Jun;12(6):802. PMC9221026, F2
Pathway figure: Translational Regulation in mTOR Pathway
